# ZNF334 (zinc finger protein 334)

Organism: Homo sapiens
Source: CollecTRI2
Regulator class: DNA-binding transcription factor
Content: signed links from curated resources and from text mining of abstracts (ExTRI2); counts in brackets are statements of an increase or a decrease

Activated targets (1):
- SFRP1 (secreted frizzled related protein 1): ExTRI2; PMID 35507080
